LSM4
Organism: Homo sapiens
Identifier: Q9Y4Z0
Protein name: U6 snRNA-associated Sm-like protein LSm4

Regulation collected from pathway and interaction resources:
- XRN1 (5'-3' exoribonuclease 1) activates LSM4 [HPRD, Wang; PMID 15231747]
- Binding partners, no direction known: CALCOCO2 [HPRD, HuRI, IntAct, SPIKE; PMID 16189514, 25416956, 32296183, 17145710]; LSM1 [HINT, IntAct, Lit-BM-17, SPIKE, Wang; PMID 19628699, 33961781, 15231747, 25416956, 11920408, 16189514]; LSM2 [HINT, SPIKE, Wang; PMID 19628699, 33961781, 16189514]; LSM3 [SPIKE, Wang; PMID 16189514]; LSM5 [SPIKE, Wang; PMID 16189514]; LSM6 [SPIKE, Wang; PMID 16189514]; LSM7 [HINT, HuRI, IntAct, Lit-BM-17, SPIKE; PMID 26912367, 28781166, 30315277, 30975767, 33243851, 33961781, 38658629, 38778104, 15231747, 21988832, 22365833, 32296183, 11920408, 17145710]; LSM8 [HINT, IntAct, Lit-BM-17; PMID 26912367, 28781166, 30315277, 30975767, 33243851, 33961781, 38658629, 38778104, 15231747, 11920408]; NMI [HPRD, SPIKE; PMID 15231747, 16189514]; PSTPIP1 [HuRI, IntAct; PMID 25416956, 32296183]; SMN1 [HPRD, SPIKE; PMID 10851237, 16189514]; SNRPE [HINT, HPRD, SPIKE; PMID 33961781, 15231747, 16189514]; SNRPN [HINT, IntAct, SPIKE; PMID 17353931, 33961781, 17145710]

Intercellular roles and location: intracellular